Cefpirome
Danio rerio, Comparative Toxicogenomics Database, MeSH D000097572

Cefpirome results in decreased expression of mRNA:
- adra2c, arhgef9b, eif3i, hcn4l, kcng4a, nppa, tnni1c, urp2 (PMID 29596928)

Cefpirome results in increased expression of mRNA:
- sema3e (PMID 29596928)

Effects on cell and tissue processes:
- Cefpirome results in decreased regulation of heart looping, in Heart (PMID 29596928)
